Dual specificity mitogen-activated protein kinase kinase 3 (MAP2K3, UniProt P46734)

Organism: Homo sapiens
EC: 2.7.12.2

Reactions it takes part in:
Ras-related C3 botulinum toxin substrate 1 => Dual specificity mitogen-activated protein kinase kinase 4 + Dual specificity mitogen-activated protein kinase kinase 7 + Dual specificity mitogen-activated protein kinase kinase 3 + Dual specificity mitogen-activated protein kinase kinase 6
Dual specificity mitogen-activated protein kinase kinase 3 + Dual specificity mitogen-activated protein kinase kinase 6 => Mitogen-activated protein kinase 14

Regulation:
Mitogen-activated protein kinase kinase kinase 1 activates (+) Dual specificity mitogen-activated protein kinase kinase 3
Mitogen-activated protein kinase kinase kinase 2 activates (+) Dual specificity mitogen-activated protein kinase kinase 3
Dual specificity mitogen-activated protein kinase kinase 3 activates (+) Mitogen-activated protein kinase 14
Mitogen-activated protein kinase kinase kinase 2 activates (+) [Dual specificity mitogen-activated protein kinase kinase 3:Phosphate]
[Dual specificity mitogen-activated protein kinase kinase 3:Phosphate] activates (+) [Mitogen-activated protein kinase 14:Phosphate]

Function:
Dual specificity kinase. Is activated by cytokines and environmental stress in vivo. Catalyzes the concomitant phosphorylation of a threonine and a tyrosine residue in the MAP kinase p38